Prephenate biosynthesis in Shewanella oneidensis (strain ATCC 700550 / JCM 31522 / CIP 106686 / LMG 19005 / NCIMB 14063 / MR-1)

Class: Metabolic intermediate biosynthesis

Sub-pathway: prephenate from chorismate
Step 1 of 1: T-protein, gene tyrA (SO_1362), UniProt Q8EH68, EC 5.4.99.5, 1.3.1.12
  chorismate = prephenate [RHEA:13897]
  prephenate + NAD(+) = 3-(4-hydroxyphenyl)pyruvate + CO2 + NADH [RHEA:13869]
  Location: Cytoplasm
